Relations of Homo sapiens PPP1CC in Comparative Toxicogenomics Database, through Pathway Commons
This database curates links between chemicals and genes. Its gene-to-gene pairs are inferred by rule, often only because both genes are linked to the same chemical, so the cited papers may not show a direct effect.

PPP1CC has its expression controlled by FGF2 [PMID 37664457]; TP53 [PMID 15016801].
PPP1CC is affected by 2,2',4,4'-Tetrabromodiphenyl ether [PMID 31675489]; 2,3,7,8-tetrachlorodibenzodioxine [PMID 21570461, 22574217, 24680724]; 2,4,6-tribromophenol [PMID 31675489]; 2,4-dibromophenyl 2,4,6-tribromophenyl ether [PMID 31675489]; 5-fluorouracil; FR900359 [PMID 37730182]; N-methyl-4-phenylpyridinium [PMID 12710931]; Resveratrol [PMID 23557933]; U0126 [PMID 12710931]; all-trans-retinoic acid [PMID 33167477]; antimycin A [PMID 33512557]; aristolochic acid A [PMID 33212167]; benzo[a]pyrene [PMID 27901495]; bisphenol A [PMID 27156127, 31601247]; cobalt dichloride [PMID 19320972]; copper(II) sulfate [PMID 19549813]; deguelin [PMID 33512557]; dicrotophos [PMID 28302478]; hydrogen peroxide [PMID 20044591]; ivermectin [PMID 32959892]; methyl methanesulfonate [PMID 23649840]; pyrimidifen [PMID 33512557]; rotenone [PMID 33512557]; urethane [PMID 28818685]; valproic acid [PMID 29501571].
PPP1CC is in a complex with ESR1.